Data on one enzyme class from the literature (BRENDA)
Reaction: (1,6-beta-D-mannopyranosyl)n-1,6-beta-D-mannopyranose + H2O = (1,6-beta-D-mannopyranosyl)n-2-1,6-beta-D-mannopyranose + 6-O-beta-D-mannopyranosyl-beta-D-mannopyranose

Nakajima, T.; Maitra, S.K.; Ballou, C.E. An endo-alpha1 -> 6-D-mannanase from a soil bacterium. Purification, properties, and mode of action (1976), J. Biol. Chem., 251, 174-181.
Organisms: Niallia circulans
Reaction and mechanism: (1,6-beta-D-mannopyranosyl)n-1,6-beta-D-mannopyranose + H2O = (1,6-beta-D-mannopyranosyl)n-2-1,6-beta-D-mannopyranose + 6-O-beta-D-mannopyranosyl-beta-D-mannopyranose (enzyme hydrolyzes alpha-1,6-D-mannosidic and not beta-1,6-D-mannosidic linkages)
Substrates and products: alpha-1,6-D-mannan + H2O -> D-mannose + alpha-1,6-D-mannobiose (unbranched, with more than 80% alpha-1,6-D-mannosidic linkages, best substrate; product: end-product, with intermediate formation of alpha-1,6-mannooligosaccharides of various sizes); alpha-1,6-D-mannan + H2O -> D-mannose + alpha-1,6-D-mannobiose (Saccharomyces cerevisiae X2180-1A backbone mannan; product: end-product, with intermediate formation of alpha-1,6-mannooligosaccharides of various sizes); alpha-1,6-D-mannan + H2O -> D-mannose + alpha-1,6-D-mannobiose (Saccharomyces cerevisiae X2180-1A-5 mannan; product: end-product, with intermediate formation of alpha-1,6-mannooligosaccharides of various sizes); alpha-1,6-D-mannohexaose + H2O -> D-mannose + alpha-1,6-D-mannobiose (product: end-product, with intermediate formation of mannose, mannobiose and mannotriose, the latter apparently converts more slowly to the smaller products); alpha-1,6-D-mannooctaose + H2O -> D-mannose + alpha-1,6-D-mannobiose (largest substrate; product: end-product, with intermediate formation of mannose, mannobiose and mannotriose, the latter apparently converts more slowly to the smaller products); alpha-1,6-D-mannooligosaccharide + H2O -> mannose + alpha-1,6-D-mannobiose (smallest substrate: alpha-1,6-mannotriose, largest substrate: alpha-1,6-mannooctaose; product: end-product, with intermediate formation of mannose, mannobiose and mannotriose, the latter apparently converts more slowly to the smaller products); alpha-1,6-D-mannopentaose + H2O -> D-mannose + alpha-1,6-D-mannobiose (product: end-product, with intermediate formation of mannose, mannobiose and mannotriose, the latter apparently converts more slowly to the smaller products); alpha-1,6-D-mannotetraose + H2O -> D-mannose + alpha-1,6-D-mannobiose (product: end-product, with intermediate formation of mannose, mannobiose and mannotriose, the latter apparently converts more slowly to the smaller products); alpha-1,6-D-mannotriose + H2O -> D-mannose + alpha-1,6-D-mannobiose (smallest substrate); substrate specificity; enzyme hydrolyzes alpha-1,6-D-mannosidic and not beta-1,6-D-mannosidic linkages; no activity on branched alpha-mannan, alpha-1,6-mannans that contain side chains, little or no activity with glucans: amylose, dextran, cellulose, laminarin, alpha-1,6-mannobiose, reduced mannobiose, reduced mannotriose, no activity with methyl alpha-D-mannoside or p-nitrophenyl alpha-D-mannoside, no activity with beta-1,4-D-mannan, methyl alpha-D-mannopyranoside or p-nitrophenyl alpha-D-mannopyranoside; reduced mannohexaose + H2O -> ? (poor substrate); reduced mannooctaose + H2O -> ? (poor substrate); reduced mannopentaose + H2O -> ? (poor substrate); reduced mannotetraose + H2O -> ? (poor substrate)
Metals and ions: Ca2+ (activation, required for full activity); Co2+ (very slight activation); Mn2+ (activation)
Activators (+): ethanol (1% v/v ethanol: slight activation); iodoacetamide (1 mM: slight activation); N-ethylmaleimide (1 mM: slight activation); Propanol (slight activation)
Inhibitors (-): Cu2+; diisopropyl fluorophosphate; EDTA (70% inhibition, 90% of original activity restored with 10 mM Ca2+); ethanol (10% ethanol: inactivation); Fe2+; iodoacetamide (2 mM: 50% inhibition); Mannan (Saccharomyces cerevisiae wild type mannan, 20% inhibition); Mg2+ (very slight inhibition); N-ethylmaleimide (2 mM: 50% inhibition); p-chloromercuribenzoate (1 mM: complete inhibition, 0.001 mM: 50% inhibition); reduced alpha-1,6-mannohexaose (54% inhibition, also serves as a substrate); reduced alpha-1,6-mannotriose (competitive inhibitor, 92% inhibition)
Ki: 0.001 mM for p-chloromercuribenzoate; 2 mM for N-ethylmaleimide; 2 mM for iodoacetamide
KM: kinetic data; 0.0044 mM for alpha-1,6-D-mannan; 0.072 mM for alpha-1,6-D-mannohexaose; 0.12 mM for alpha-1,6-D-mannopentaose; 0.33 mM for alpha-1,6-D-mannotetraose; 1 mM for alpha-1,6-D-mannotriose; 4 mM for alpha-1,6-D-mannobiose
kcat: 7.33 s-1 for alpha-1,6-D-mannan
Specific activity: 1.87 µmol/min/mg
Localisation: extracellular
Source tissue: culture filtrate
Subunits: monomer (1 * 125000, SDS-PAGE)
Molecular weight: 125000 Da (gel filtration and SDS-PAGE); 131000 Da (sedimentation equilibrium)
pH optimum: 5.5-7
pH range: 5-7.5
Temperature optimum: 50 °C (pH 5.5)
Thermal stability: unusually heat-stable; 55 °C (stable at, in the presence of substrate, for at least 3 h); 60-65 °C (5 min, denatured)
Storage: 4°C, 0.1 M citrate-phosphate buffer, pH 6.0, or 0.1 M potassium phosphate buffer, pH 6.8, 1 mM CaCl2, stable for at least 1 month
Organic solvents: Ethanol (1% v/v ethanol: stable and slight activation, effect decreases at higher concentrations, at 10% ethanol: inactivation); propanol (stable and slight activation)
Application: analysis (used to determine the structure of mannan-protein linkage region)

Brigance, W.T.; Barlowe, C.; Graham, T.R. Organization of the yeast golgi complex into at least four functionally distinct compartments (2000), Mol. Biol. Cell, 11, 171-182.
Organisms: Niallia circulans
Substrates and products: alpha-1,6-D-mannan + H2O -> D-mannose + alpha-1,6-D-mannobiose; alpha-1,6-D-mannooligosaccharide + H2O -> mannose + alpha-1,6-D-mannobiose (unbranched alpha-1,6 outer chain of N-linked oligosaccharides); alpha-1,6-mannosylated pro-alpha-factor + H2O -> ?; no activity with alpha-1,2-mannosylated pro-alpha-factor
Specific activity: 0.45 µmol/min/mg
Localisation: extracellular
Storage: 4°C, 1 ml aliquots, 0.1 M citrate-phosphate buffer, pH 6.0, or 0.1 M potassium phosphate buffer, pH 6.8, 1 mM CaCl2, 1 year, 80% original activity retained
Purification: partial
Application: analysis (used to define kinetics of mannosylation of pro-alpha-factor, pro-alphaf, to distinguish alpha-1,6-mannosylated and alpha-1,2-mannosylated forms of glycoproteins)

Nakajima, T.; Ballou, C.E. Structure of the linkage region between the polysaccharide and protein parts of Saccharomyces cerevisiae mannan (1974), J. Biol. Chem., 249, 7685-7694.
Organisms: Niallia circulans
Substrates and products: alpha-1,6-D-mannan + H2O -> D-mannose + alpha-1,6-D-mannobiose (Saccharomyces cerevisiae X2180-1A-5 mannan)
Localisation: extracellular
pH optimum: 5.5-7
pH range: 5-7.5
Temperature optimum: 50 °C
Storage: -10°C, crude enzyme solution, 0.05 M citrate-phosphate buffer, pH 5.5, 0.001 mM CaCl2; 4°C, crude enzyme solution, 0.1 M citrate-phosphate buffer, pH 5.5, more than 1 month, without appreciable loss of activity; frozen and lyophilized, crude enzyme solution, more than 1 month, without appreciable loss of activity
Application: analysis (used to determine the structure of mannan-protein linkage region)

Maruyama, Y.; Nakajima, T. The aman6 gene encoding a yeast mannan backbone degrading 1,6-alpha-D-mannanase in Bacillus circulans: cloning, sequence analysis, and expression (2000), Biosci. Biotechnol. Biochem., 64, 2018-2020.
Organisms: Niallia circulans
Subunits: dimer (2 * 61000, SDS-PAGE)
Molecular weight: 61000 Da (2 * 61000, SDS-PAGE); 130000 Da (gel filtration)
pH optimum: 6
Temperature optimum: 50 °C
Cloning: expression in Escherichia coli

Belz, T.; Jin, Y.; Coines, J.; Rovira, C.; Davies, G.J.; Williams, S.J. An atypical interaction explains the high-affinity of a non-hydrolyzable S-linked 1,6-alpha-mannanase inhibitor (2017), Chem. Commun. (Camb.), 53, 9238-9241 .
Organisms: Niallia circulans
Inhibitors (-): [(3R,4R, 5R)-4,5-dihydroxypiperidin-3-yl]methyl 1-thio-alpha-D-mannopyranoside; [(3S,4R,5R)-4,5-dihydroxypiperidin-3-yl]methyl 6-S-alpha-D-mannopyranosyl-1,6-dithio-alpha-D-mannopyranoside
Crystal structure: the non-hydrolyzable S-linked azasugars, 1,6-alpa-mannosylthio- and 1,6-alpha-mannobiosylthioisofagomine bind with high affinity to the enzyme. X-ray crystallography shows an atypical interaction of the isofagomine nitrogen with the catalytic acid/base. Molecular dynamics simulations reveal that the atypical binding results from sulfur perturbing the most stable form away from the nucleophile interaction preferred for the O-linked congener

Enzyme: EC 3.2.1.101: mannan endo-1,6-alpha-mannosidase.
Class: Hydrolases > Glycosylases > Glycosidases, i.e. enzymes that hydrolyse O- and S-glycosyl compounds
Synonyms: endo-alpha-1->6-D-mannanase, endo-1,6-alpha-mannanase, endo-alpha1->6-D-mannase, endo-alpha(1->6)mannanase, endo-alpha1->6-mannanase, endoM, mannanase, endo-1,6-alpha-, BcGH76
Nakajima 1976, Protein: Bacillus sp. TN-31: probably Bacillus circulans
Brigance 2000, Names used: endoM
Maruyama 2000, Protein: aman6 (Q9Z4P9)
Belz 2017, Protein: aman6 (Q9Z4P9)
Belz 2017, Names used: BcGH76; endo-1,6-alpha-mannanase